Regulon: sugR regulon
Species: Corynebacterium glutamicum ATCC 13032
Database: Abasy Atlas
Regulator gene: cg2115

Repressed targets (43):
- fruR (cg2118), sugar metabolism transcriptional regulator: strong evidence
- ldh (cg3219), L-lactate dehydrogenase: strong evidence
- pgi (cg1780), glucose-6-phosphate isomerase: weak evidence
- fba (cg3068), fructose-bisphosphate aldolase: strong evidence
- cg0639, ferredoxin reductase: weak evidence
- alr (cg0681), alanine racemase: weak evidence
- cg0642: weak evidence
- cg0641, short-chain dehydrogenase: weak evidence
- ctaB (cg1773), protoheme IX farnesyltransferase: weak evidence
- cg0680, hypothetical protein: weak evidence
- cg0644: weak evidence
- cg0645, cytochrome P450: weak evidence
- eno (cg1111), phosphopyruvate hydratase: strong evidence
- cg1778, glucose-6-phosphate 1-dehydrogenase: weak evidence
- opcA (cg1779), hypothetical protein: weak evidence
- cg2796, MmgE/PrpD family protein: weak evidence
- cg1774, transketolase: weak evidence
- cg2795, NADPH quinone reductase or related Zn-dependent oxidoreductase: weak evidence
- cg1285, hypothetical protein: weak evidence
- cg1284, type B carboxylesterase: weak evidence
- cg1283, shikimate 5-dehydrogenase: weak evidence
- ptsS (cg2925), enzyme II sucrose protein: strong evidence
- gap (cg1791), glyceraldehyde-3-phosphate dehydrogenase: strong evidence
- ptsI (cg2117), phosphoenolpyruvate:sugar phosphotransferase system ENZYMEI: strong evidence
- ptsH (cg2121), hypothetical protein: strong evidence
- cg1408: weak evidence
- ptsM (cg1537), glucose-specific enzyme II BC component of PTS: strong evidence
- cg2833, O-acetylserine (Thiol)-lyase: weak evidence
- ramA (cg2831), LuxR family transcriptional regulator: strong evidence
- pfkA (cg1409), 6-phosphofructokinase: strong evidence
- cg0637, betaine aldehyde dehydrogenase (BADH) oxidoreductase: weak evidence
- cg2262, Signal recognition particle GTPase: weak evidence
- cg3366, hypothetical protein: weak evidence
- cg2157, tellurium resistance membrane protein: weak evidence
- pfkB (cg2119), 1-phosphofructokinase: strong evidence
- cg0638, hypothetical protein: weak evidence
- cg1776, transaldolase: weak evidence
- pyk (cg2291), pyruvate kinase: strong evidence
- cg3365, PTS system ascorbate-specific transporter subunit IIC: weak evidence
- cg2120, sugar specific PTS system, fructose/mannitol-specific transport protein: strong evidence
- lpd (cg0441), dihydrolipoamide dehydrogenase: weak evidence
- cg2116, phosphofructokinase: weak evidence
- sugR (cg2115), transcriptional regulators of sugar metabolism, DeoR family: weak evidence
